Equation: a hydroperoxide + 2 glutathione = an alcohol + glutathione disulfide + H2O
Left side:
- a hydroperoxide [peroxol]: CHEBI:35924; formula HO2R, charge 0; SMILES *OO
- 2 x glutathione [glutathionate(1−)]: CHEBI:57925; formula C10H16N3O6S, charge -1; SMILES [NH3+][C@@H](CCC(=O)N[C@@H](CS)C(=O)NCC(=O)[O-])C(=O)[O-]
Right side:
- an alcohol [alcohol]: CHEBI:30879; formula HOR, charge 0; SMILES *O
- glutathione disulfide [glutathione disulfide(2−)]: CHEBI:58297; formula C20H30N6O12S2, charge -2; SMILES [NH3+][C@@H](CCC(=O)N[C@@H](CSSC[C@H](NC(=O)CC[C@H]([NH3+])C(=O)[O-])C(=O)NCC(=O)[O-])C(=O)NCC(=O)[O-])C(=O)[O-]
- H2O [water]: CHEBI:15377; formula H2O, charge 0; SMILES O
Reaction SMILES (left to right): *OO.[NH3+][C@@H](CCC(=O)N[C@@H](CS)C(=O)NCC(=O)[O-])C(=O)[O-].[NH3+][C@@H](CCC(=O)N[C@@H](CS)C(=O)NCC(=O)[O-])C(=O)[O-]>>*O.[NH3+][C@@H](CCC(=O)N[C@@H](CSSC[C@H](NC(=O)CC[C@H]([NH3+])C(=O)[O-])C(=O)NCC(=O)[O-])C(=O)NCC(=O)[O-])C(=O)[O-].[H]O[H]
Status: approved, chemically balanced.
General form of 4 reaction(s):
- a hydroperoxy polyunsaturated fatty acid + 2 glutathione = a hydroxy polyunsaturated fatty acid + glutathione disulfide + H2O (RHEA:19057)
- tert-butyl hydroperoxide + 2 glutathione = tert-butanol + glutathione disulfide + H2O (RHEA:69412)
- cumene hydroperoxide + 2 glutathione = 2-phenylpropan-2-ol + glutathione disulfide + H2O (RHEA:69651)
- a hydroperoxy-1,2-diacyl-glycero-3-phosphocholine + 2 glutathione = a hydroxy-1,2-diacyl-glycero-3-phosphocholine + glutathione disulfide + H2O (RHEA:76731)

Enzymes curated in Swiss-Prot (18 proteins, 15 organisms):
- Bos taurus (Bovine): PRDX6 (O77834; experimental; PMID:10409692, PMID:2373154)
- Haemophilus influenzae (strain ATCC 51907 / DSM 11121 / KW20 / Rd): PGdx (P44758; experimental; PMID:12606554)
- Homo sapiens (Human): CP (P00450; physiological direction left-to-right; experimental; PMID:10481051, PMID:10508415); PRDX6 (P30041; experimental; PMID:10893423, PMID:9497358)
- Rattus norvegicus (Rat): Prdx6 (O35244; experimental; PMID:15004285); Cp (P13635; physiological direction left-to-right; by similarity)
- Saccharomyces cerevisiae (strain ATCC 204508 / S288c) (Baker's yeast): PRX1 (P34227; experimental; PMID:19332553)
- Gallus gallus (Chicken): PRDX6 (Q5ZJF4; by similarity)
- Macaca fascicularis (Crab-eating macaque) (Cynomolgus monkey): PRDX6 (Q2PFL9; by similarity)
- Mesocricetus auratus (Golden hamster): PRDX6 (P86215; by similarity)
- Mus musculus (Mouse): Prdx6 (O08709; by similarity); Cp (Q61147; physiological direction left-to-right; by similarity)
- Ovis aries (Sheep): CP (Q9XT27; physiological direction left-to-right; by similarity)
- Pongo abelii (Sumatran orangutan) (Pongo pygmaeus abelii): PRDX6 (Q5R7E0; by similarity)
- Rhizobium etli: (O69777; by similarity)
- Sinorhizobium fredii (strain NBRC 101917 / NGR234): NGR_a01200 (Q53212; by similarity)
- Sus scrofa (Pig): PRDX6 (Q9TSX9; by similarity)
- Synechocystis sp. (strain ATCC 27184 / PCC 6803 / Kazusa): sll1621 (P73728; by similarity)

Literature: PMID:19332553, PMID:25398878, PMID:15004285, PMID:12517450, PMID:12606554

Enzyme classification: EC 1.11.1.27, glutathione-dependent peroxiredoxin
Cross-references: MetaCyc RXN-20693
Rhea entry RHEA:62632.
